Organism: Burkholderia orbicola (strain MC0-3)

Sub-pathway: L-leucine from 3-methyl-2-oxobutanoate
Step 1 of 4: 2-isopropylmalate synthase, gene leuA (Bcenmc03_2283), UniProt B1JVQ1, EC 2.3.3.13
  3-methyl-2-oxobutanoate + acetyl-CoA + H2O = (2S)-2-isopropylmalate + CoA + H(+) [RHEA:21524]
  Cofactors: Mn(2+)
  Location: Cytoplasm
  Evidence for the pathway: by sequence model
Step 2 of 4: 3-isopropylmalate dehydratase large subunit, gene leuC (Bcenmc03_3579), UniProt B1K377, EC 4.2.1.33
  (2R,3S)-3-isopropylmalate = (2S)-2-isopropylmalate [RHEA:32287]
  Cofactors: [4Fe-4S] cluster
  Evidence for the pathway: by sequence model
Step 2 of 4: 3-isopropylmalate dehydratase small subunit, gene leuD (Bcenmc03_3577), UniProt B1K375, EC 4.2.1.33
  (2R,3S)-3-isopropylmalate = (2S)-2-isopropylmalate [RHEA:32287]
  Evidence for the pathway: by sequence model

Pathway: L-leucine biosynthesis (amino-acid biosynthesis) in Burkholderia orbicola (strain MC0-3).
